Automatic matches of the figure's words to Homo sapiens gene names (unchecked): ALB, SOD1, RNF43, STAG2, HOXA10, KMT2C, ARID2, MIB1, BTG2, ANP32A, BRCA2, NFE2, KDM6A, PBRM1, KMT2D, PTPRC, ATM, SOX4, FOXA1, TLE4, CBX3, BCL9, HNF1A, NR2F1, CITED2, BRD7, SMARCB1, SOX2, CREBBP, BHLHE40, PPA1, TBL1XR1, AJUBA, TNFRSF11B, NOTCH1, NOTCH2, GATA3, SMARCA4, KLF4, ZFP36L2, FST, ID2, SMAD4, MEN1, HDAC2, SPOP, SOX9, RB1, ACVR2A, CDK12, TERT, PCDH9, NFE2L2, DAXX, FBXW7, TGFBR2, TP53, KDM5C, CBFB, VHL, APC, CNOT2, MYC, CDH1, CTNNB1, HNRNPR, DTL, CDKN2A, SRSF4, CDKN1A, MAP3K1, RPL5, CASP8, HNRNPU, EIF4A2, RBMX, MAP2K4, SRSF9, PTEN, PRKAR1A, HNRNPA3, PCF11, DDX3X, CNBP, SF3B1, STK11, ACTB, EPHA2, HNRNPH3, RAC1, BRAF, KEAP1, RHOA, VEGFC, NTRK2, RELN, SUFU, NRAS, EGFR, RPL22, CALM2, NF1, RASAL1, RASAL2, RASAL3, ARHGAP35, PTPRK, KRAS, MYH10, PIK3R1, BAX, RRAS2, VAMP2, NCKAP1, HRAS, PLCG1, B2M, PYGL, PTCH1, DUSP22, GAP43, PLAUR, COL3A1, HLA-A, HOXB5

Caption: a Network of functional interactions between PID-C and PID-N genes. Nodes represent PID-C and PID-N genes and edges show functional interactions from the ReactomeFI network (gray), physical protein–protein interactions from the BioGRID network (blue), or interactions recorded in both networks (purple). Node color indicates PID-C genes (green), PID-N genes (yellow), or both PID-C and PID-N genes (orange); node size is proportional to the score of the gene; and the pie chart diagram in each node represents the relative proportions of coding and non-coding mutations associated with the corresponding gene. Dotted outlines indicate clusters of genes with roles in chromatin organization and cell proliferation, which predominantly contain PID-C genes; development, which includes comparable amounts of PID-C and PID-N genes; and RNA splicing, which contains PID-N genes. A core cluster of genes with many known drivers is also indicated. b Pathway modules containing PID-C and PID-N genes. Each row in the matrix corresponds to a PID-C or PID-N gene, and each column in the matrix corresponds to a pathway module enriched in PID-C and/or PID-N genes (see the Methods section). A filled entry indicates a gene (row) that belongs to one or more pathways (column) colored according to gene membership in PID-C genes (green), PID-N genes (yellow), or both PID-C and PID-N genes (orange). A dark colored entry indicates that a PID-C or PID-N gene belongs to a pathway that is significantly enriched for PID-C or PID-N genes, respectively. A lightly colored entry indicates that a PID-C or PID-N gene belongs to a pathway that is significantly enriched for the union of PID-C and PID-N genes, but not for PID-C or PID-N genes separately. Enrichments are summarized by circles adjacent each pathway module name and PID gene name. Boxed circles indicate that a pathway module contains a pathway that is significantly more enriched for the union of the PID-C and PID-N genes than the PID-C and PID-N results separately. The enriched modules and PID genes are clustered into four biological processes: chromatin, development, proliferation, and RNA splicing as indicated.
Paper: Pathway and network analysis of more than 2500 whole cancer genomes. Matthew A. Reyna, et al. Nat Commun. 2020;11:729. PMC7002574, F4a
Pathway figure: Pathway and network analysis of more than 2500 whole cancer genomes
